Reaction: 2 H+ + 2 NADPH + O2 + Pentachlorophenol <-> Cl- + H2O + 2 NADP+ + Tetrachlorohydroquinone (SABIO-RK)
Pathways: Chlorocyclohexane and chlorobenzene degradation; Metabolic pathways; Microbial metabolism in diverse environments
KEGG Reaction: R03982
MetaNetX Reaction: MNXR148488
MetaCyc Reaction: PCP4MONO-RXN

Sphingobium chlorophenolicum: pentachlorophenol monooxygenase (EC 1.14.13.50), pcpB (P42535). Source: Identification, characterization, and site-directed mutagenesis of recombinant pentachlorophenol 4-monooxygenase (PMID 15262224).
  NADPH + Pentachlorophenol + H+ + O2 => NADP+ + H2O + Cl- + Tetrachlorohydroquinone; rate law Michaelis-Menten; recombinant; pH 7, 25 °C; kcat 0.0093 ± 0.0004 s^-1, concentration(unknown compound) 1e-07 M, Km(Pentachlorophenol) 5e-07 ± 5e-08 M, Vmax 1.483e-07 ± 6.667e-09 mol s^-1 g^-1, concentration(Pentachlorophenol) 4e-07 to 2e-05 M
  Pentachlorophenol + O2 + H+ + NADPH => NADP+ + H2O + Cl- + Tetrachlorohydroquinone
  NADPH + O2 + Pentachlorophenol + H+ => Tetrachlorohydroquinone + Cl- + NADP+ + H2O
  O2 + H+ + NADPH + Pentachlorophenol => H2O + Tetrachlorohydroquinone + NADP+ + Cl-
  O2 + Pentachlorophenol + H+ + NADPH => Cl- + Tetrachlorohydroquinone + NADP+ + H2O; rate law Michaelis-Menten; recombinant; pH 7, 25 °C; kcat 5.5 s^-1, Km(Pentachlorophenol) 6e-07 M
  O2 + NADPH + H+ + Pentachlorophenol => NADP+ + Tetrachlorohydroquinone + Cl- + H2O